Organism: Mus musculus
Source: PhosphoSitePlus regulatory sites

Modified sites with a known effect (1):
- Y309 phosphorylation: EAENTITySLLKHPE | function: activity, induced; phosphorylation | note: regulates Ca(2+) influx, ERK activation, SHIP phosphorylation | PMID 11035084

Protein: Fcgr2 (Fc receptor, IgG, low affinity IIb)
Protein type: Cell surface; Membrane protein, integral; Oncoprotein
UniProt: P08101
